Glycodeoxycholic Acid
Oryctolagus cuniculus, Comparative Toxicogenomics Database, MeSH D006002

Glycodeoxycholic Acid results in decreased expression of mRNA:
- CYP7A1, FGF19, SLC10A1 (PMID 24994853)

Glycodeoxycholic Acid results in decreased expression of protein:
- FGF19 (PMID 24994853)

Glycodeoxycholic Acid affects the expression of mRNA:
- NR0B2 (PMID 24994853)

Effects on cell and tissue processes:
- Glycodeoxycholic Acid results in increased bile acid secretion, in Plasma (PMID 24994853)
- Glycodeoxycholic Acid results in increased bile acid secretion, in Bile (PMID 24994853)
- Glycodeoxycholic Acid results in decreased positive regulation of bile acid biosynthetic process, in Liver (PMID 24994853)
- [Glycodeoxycholic Acid results in decreased positive regulation of bile acid biosynthetic process] which results in decreased abundance of 7 alpha-hydroxy-4-cholesten-3-one, in Plasma (PMID 24994853)
